A KEGG ortholog group

Functional classification:
* KEGG Orthology (KO) > Not Included in Pathway or Brite > Unclassified: metabolism > Energy metabolism

Name of this ortholog: formate hydrogenlyase subunit 5
KEGG ortholog K15830
Symbol: hycE

Genes in model organisms:
* Escherichia coli K-12 MG1655: hycE

Cross-references:
* COG: COG3261 COG3262
* TC: 3.D.1.9.2

References:
* Sauter M et al. Mutational analysis of the operon (hyc) determining hydrogenase 3 formation in Escherichia coli. Mol Microbiol 6:1523-32 (1992) PMID:1625581
